carveol
Homo sapiens, Comparative Toxicogenomics Database, MeSH C075856

Carveol results in increased expression of protein:
- RHOB (PMID 12671036)

Interactions in context:
- Mevalonic Acid affects the reaction [carveol results in increased expression of RHOB protein] (PMID 12671036)
